Relations of Homo sapiens LAMC1 in Comparative Toxicogenomics Database, through Pathway Commons
This database curates links between chemicals and genes. Its gene-to-gene pairs are inferred by rule, often only because both genes are linked to the same chemical, so the cited papers may not show a direct effect.

LAMC1 has its expression controlled by TP53 [PMID 30381462].
LAMC1 has its state changed by FLOT1 [PMID 22669515, 25895662]; FLOT2 [PMID 22669515, 25895662].
LAMC1 is affected by 17beta-estradiol [PMID 20226447]; 17beta-hydroxy-5alpha-androstan-3-one [PMID 18007998, 29581250]; 2,3,7,8-tetrachlorodibenzodioxine [PMID 12377990]; 4,4'-sulfonyldiphenol [PMID 34186270]; Arsenic Trioxide [PMID 12852829]; Bisphenol B [PMID 34186270]; CGP 52608 [PMID 28238834]; Copper [PMID 24690739, 30911355]; Cuprizon [PMID 34122009]; N-methyl-4-phenylpyridinium; Resveratrol [PMID 24802182]; U0126 [PMID 12710931]; aflatoxin B1 [PMID 30157460]; all-trans-retinoic acid [PMID 15498508, 17138961]; aristolochic acid A [PMID 33212167]; benzatropine [PMID 34122009]; benzo[a]pyrene [PMID 26238291]; bisphenol A [PMID 18007998, 29097150, 31601247, 32622090, 34186270, 37567409]; bisphenol F [PMID 34186270]; butyric acid [PMID 34581912]; cadmium dichloride [PMID 12160620]; carbamazepine [PMID 25979313]; chelator [PMID 30911355]; chloropicrin [PMID 26352163]; cisplatin [PMID 21858171].
LAMC1 is affected by crocidolite asbestos [PMID 29523930]; cyclosporin A [PMID 27989131]; dioxygen [PMID 30381462]; disodium selenite [PMID 18175754]; disulfiram [PMID 24690739]; doxorubicin [PMID 29385562, 37062353]; endosulfan [PMID 28108160, 34856488]; entinostat [PMID 27188386]; genistein [PMID 16705744]; hydrogen peroxide [PMID 18951874]; indometacin [PMID 15561105]; isotretinoin [PMID 20436886]; ivermectin [PMID 32959892]; lithium chloride [PMID 23527032]; menadione [PMID 20044591]; nickel sulfate [PMID 22714537]; piroxicam [PMID 21858171]; potassium chromate [PMID 22714537]; progesterone [PMID 20226447]; raloxifene hydrochloride [PMID 14699072]; silicon dioxide [PMID 25895662]; sulindac sulfide [PMID 15561105, 16184548]; tamibarotene [PMID 15498508]; tamoxifen [PMID 14699072]; temozolomide [PMID 31758290].
LAMC1 is affected by theophylline [PMID 18951874]; trichostatin A [PMID 24935251]; valproic acid [PMID 19101580, 23179753, 25979313].
LAMC1 is in a complex with RORA.